ModelSEED biochemistry: EC 3.1.4 (part 2 of 2)

129 reactions.

H2O + cAMP => AMP + H+
  adenosine 3',5'-phosphate 5'-nucleotidohydrolase, nucleus, rxn35432; EC 3.1.4.17, 3.1.4.53; dG'0 -9.4 +/- 0.3 kcal/mol (eQuilibrator); KEGG R00191; MetaCyc 3.1.4.17-RXN, RXN0-5038; BiGG PDE1, PDE2_1; Rhea 25277, 25278, 25279, 25280; also called 3',5'-cyclic-AMP 5'-nucleotidohydrolase; 3',5'-cyclic-AMP phosphodiesterase; 3',5'-cyclic-nucleotide phosphodiesterase; 3',5'-cyclic-nucleotide phosphodiesterase 2; obsolete duplicate of rxn00140
H2O + cGMP => H+ + GMP
  Guanosine 3',5'-cyclic phosphate 5'-nucleotidohydrolase, nucleus, rxn35440; EC 3.1.4.17, 3.1.4.35; KEGG R01234; MetaCyc 3.1.4.17-RXN, 35-CYCLIC-GMP-PHOSPHODIESTERASE-RXN; BiGG PDE2_4, PDE4; Rhea 16957, 16958, 16959, 16960; also called 3',5'-cyclic-GMP 5'-nucleotidohydrolase; 3',5'-cyclic-GMP phosphodiesterase; 3',5'-cyclic-nucleotide phosphodiesterase 2; Guanosine 3',5'-cyclic phosphate 5'-nucleotidohydrolase; obsolete duplicate of rxn00920
H2O + Cyclic-3-5-Nucleoside-Monophosphates <=> H+ + Nucleoside-Monophosphates
  unnamed reaction, rxn47479; EC 3.1.4.17; MetaCyc 3.1.4.17-RXN
H2O + 2',3'-Cyclic nucleotide <=> H+ + Nucleoside 2'-phosphate
  Nucleoside-2',3'-cyclic-phosphate 2'-nucleotidohydrolase, rxn02453; EC 3.1.4.37; KEGG R03422; Rhea 14489, 14490, 14491, 14492
H2O + 2',3'-Cyclic AMP => H+ + AMP 2'-phosphate
  RXN-12057.c, rxn13185; EC 3.1.4.37; MetaCyc RXN-12057; BiGG 23CAPPD; Rhea 37191, 37192, 37193, 37194; also called ADP-ribose 2,3-cyclic phosphodiesterase
H2O + Cyclic-2-3-Ribonucleoside-Monophosphates <=> H+ + 2-Prime-Ribonucleoside-Monophosphates
  2',3'-cyclic nucleotide 3'-phosphohydrolase, rxn17865; EC 3.1.4.37; MetaCyc 3.1.4.37-RXN; also called 2',3'-cyclic AMP phosphodiesterase; 2',3'-cyclic nucleoside monophosphate phosphodiesterase; 2',3'-cyclic nucleotide phosphohydrolase; 2',3'-cyclic-nucleotide 3'-phosphodiesterase
H2O + 2',3'-Cyclic GMP => H+ + guanosine 2'-monophosphate
  RXN-12058.c, rxn17866; EC 3.1.4.37; MetaCyc RXN-12058; Rhea 37211, 37212, 37213, 37214
H2O + 2',3'-Cyclic CMP => H+ + 2'-Cytidylic acid
  RXN-12059.c, rxn17867; EC 3.1.4.37; MetaCyc RXN-12059; Rhea 41956, 41957, 41958, 41959
H2O + 2',3'-Cyclic UMP => H+ + Uridine 2'-phosphate
  RXN-12060.c, rxn17868; EC 3.1.4.37; MetaCyc RXN-12060; Rhea 37239, 37240, 37241, 37242
H2O + Cyclic-2-3-Ribonucleoside-Monophosphates <=> H+ + 2-Prime-Ribonucleoside-Monophosphates
  2',3'-cyclic nucleotide 3'-phosphohydrolase, rxn17869; EC 3.1.4.37; MetaCyc 3.1.4.37-RXN; also called 2',3'-cyclic AMP phosphodiesterase; 2',3'-cyclic nucleoside monophosphate phosphodiesterase; 2',3'-cyclic nucleotide phosphohydrolase; 2',3'-cyclic-nucleotide 3'-phosphodiesterase; obsolete duplicate of rxn17865
H2O + Glycerophosphocholine => H+ + Glycerol + Phosphocholine
  sn-Glycero-3-phosphocholine cholinephosphohydrolase, rxn01886; EC 3.1.4.38; KEGG R02591; MetaCyc 3.1.4.38-RXN; Rhea 19545, 19546, 19547, 19548; also called L-3-glycerylphosphinicocholine cholinephosphohydrolase; glycerophosphocholine cholinephosphodiesterase
H2O + Glycerophosphocholine => H+ + Glycerol + Phosphocholine
  sn-Glycero-3-phosphocholine cholinephosphohydrolase, rxn32079; EC 3.1.4.38; KEGG R02591; MetaCyc 3.1.4.38-RXN; Rhea 19545, 19546, 19547, 19548; also called L-3-glycerylphosphinicocholine cholinephosphohydrolase; glycerophosphocholine cholinephosphodiesterase; obsolete duplicate of rxn01886
H2O + 1-Alkyl-sn-glycero-3-phosphoethanolamine <=> H+ + Aminoethanol + 1-Alkyl-sn-glycero-3-phosphate
  1-Alkyl-sn-glycero-3-phosphoethanolamine ethanolaminehydrolase, rxn06665; EC 3.1.4.39; KEGG R04362
H2O + 1-Alkenylglycerophosphoethanolamine <=> H+ + Aminoethanol + 1-(1-Alkenyl)-sn-glycero-3-phosphate
  1-(1-Alkenyl)-sn-glycero-3-phosphoethanolamine ethanolaminehydrolase, rxn07265; EC 3.1.4.39; KEGG R07388; Rhea 36203, 36204, 36205, 36206
H2O + 1-Alkyl-sn-glycero-3-phosphoethanolamine <=> H+ + Aminoethanol + 1-Alkyl-sn-glycerol-3-phosphates
  1-alkyl-sn-glycero-3-phosphoethanolamine ethanolaminehydrolase, rxn17874; EC 3.1.4.39; MetaCyc 3.1.4.39-RXN; also called alkylglycerophosphoethanolamine phosphodiesterase; lysophospholipase D; not balanced as written (MI:C:1/H:2)
H2O + 1-Alkenylglycerophosphocholine <=> H+ + Choline + 1-Alkenyl-phosphoglycerol
  unnamed reaction, rxn40531; EC 3.1.4.39; MetaCyc RXN-17741
H2O + CMP-N-acylneuraminate <=> CMP + H+ + N-Acylneuraminate
  CMP-N-acylneuraminate N-acylneuraminohydrolase, rxn01891; EC 3.1.4.40; KEGG R02598
H2O + CPD-189 <=> CMP + H+ + CPD-1119
  CMP-N-acylneuraminate N-acylneuraminohydrolase, rxn17875; EC 3.1.4.40; MetaCyc 3.1.4.40-RXN; also called CMP-N-acetylneuraminate hydrolase; CMP-N-acylneuraminate phosphodiesterase; CMP-N-acylneuraminic acid hydrolase; CMP-sialate hydrolase
H2O + Sphingomyelin <=> H+ + Choline + Ceramide phosphate
  Sphingomyelin ceramide-phosphohydrolase, rxn01845; EC 3.1.4.41; KEGG R02542; Rhea 20984, 20985, 20986, 20987
H2O + Sphingomyelins <=> H+ + Choline + Ceramide phosphate
  sphingomyelin phosphodiesterase D, rxn27210; EC 3.1.4.41; MetaCyc SPHINGOMYELIN-PHOSPHODIESTERASE-D-RXN; also called sphingomyelin ceramide-phosphohydrolase; sphingomyelinase D; not balanced as written (MI:C:15/H:29/R:-1)
H2O + Glycerol 1,2-cyclic phosphate => H+ + Glycerol-3-phosphate
  Glycerol 1,2-cyclic phosphate 2-glycerophosphohydrolase, rxn01916; EC 3.1.4.42; KEGG R02648; MetaCyc 3.1.4.42-RXN; also called glycerol-1,2-cyclic-phosphate 2-phosphodiesterase; rac-glycerol 1:2-cyclic phosphate 2-phosphodiesterase; rac-glycerol-1,2-cyclic-phosphate 2-glycerophosphohydrolase
H2O + Glycerol 1,2-cyclic phosphate => H+ + DL-Glyceryl 1-phosphate
  Glycerol 1,2-cyclic phosphate 2-glycerophosphohydrolase, rxn11961; EC 3.1.4.42; KEGG R02648
H2O + sn-glycero-3-Phospho-1-inositol => H+ + Glycerol + Inositol 1-phosphate
  sn-Glycero-3-phospho-1-inositol inositolphosphohydrolase, rxn02389; EC 3.1.4.43; KEGG R03331; MetaCyc 3.1.4.43-RXN; Rhea 14033, 14034, 14035, 14036; also called 1,2-cyclic-inositol-phosphate phosphodiesterase; 1-(sn-glycero-3-phospho)-1D-myo-inositol inositolphosphohydrolase; 1-D-myo-inositol-1,2-cyclic-phosphate 2-inositolphosphohydrolase; D-inositol 1,2-cyclic phosphate 2-phosphohydrolase
H2O + D-myo-Inositol 1,2-cyclic phosphate => H+ + Inositol 1-phosphate
  1D-myo-Inositol-1,2-cyclic-phosphate 2-inositolphosphohydrolase, rxn02390; EC 3.1.4.43; KEGG R03333; MetaCyc 3.1.4.36-RXN; also called 1,2-cyclic-inositol-phosphate phosphodiesterase
H2O + sn-glycero-3-Phospho-1-inositol => H+ + Glycerol-3-phosphate + L-Inositol
  1-(sn-glycero-3-phospho)-1D-myo-inositol glycerophosphohydrolase, rxn00889; EC 3.1.4.44, 3.1.4.46; KEGG R01193; MetaCyc 3.1.4.44-RXN; BiGG GPDDA5, GPDDA5pp; Rhea 16501, 16502, 16503, 16504; also called Glycerophosphodiester phosphodiesterase (Glycerophosphoinositol); glycerophosphoinositol glycerophosphodiesterase; sn-Glycero-3-phospho-1-inositol glycerophosphohydrolase; sn-glycero(3)phosphoinositol glycerophosphohydrolase
H2O + sn-glycero-3-Phospho-1-inositol => H+ + Glycerol-3-phosphate + L-Inositol
  Glycerophosphodiester phosphodiesterase (Glycerophosphoinositol), rxn29960; EC 3.1.4.44, 3.1.4.46; KEGG R01193; MetaCyc 3.1.4.44-RXN; BiGG GPDDA5, GPDDA5pp; Rhea 16501, 16502, 16503, 16504; also called 1-(sn-glycero-3-phospho)-1D-myo-inositol glycerophosphohydrolase; glycerophosphoinositol glycerophosphodiesterase; sn-Glycero-3-phospho-1-inositol glycerophosphohydrolase; sn-glycero(3)phosphoinositol glycerophosphohydrolase; obsolete duplicate of rxn00889
H2O + Glycoprotein N-acetyl-D-glucosaminyl-phospho-D-mannose <=> H+ + N-Acetyl-D-glucosamine + Glycoprotein phospho-D-mannose
  glycoprotein-N-acetyl-D-glucosaminyl-phospho-D-mannose N-acetyl-D-glucosaminylphosphohydrolase, rxn03036; EC 3.1.4.45; KEGG R04373; also called Glycoprotein-N-acetyl-D-glucosaminyl-phospho-D-mannose; N-acetyl-D-glucosaminylphosphohydrolase; not balanced as written (MI:C:-28/H:-46/N:-5/O:-17/R:1)
H2O + Glycoprotein N-acetyl-D-glucosaminyl-phospho-D-mannose <=> H+ + N-Acetyl-beta-D-glucosamine + Glycoprotein phospho-D-mannose
  glycoprotein-N-acetyl-D-glucosaminyl-phospho-D-mannose N-acetyl-D-glucosaminylphosphohydrolase, rxn15458; EC 3.1.4.45; KEGG R04373; MetaCyc 3.1.4.45-RXN; also called 2-acetamido-2-deoxy-alpha-D-glucose 1-phosphodiester acetamidodeoxyglucohydrolase; N-acetylglucosamine-1-phosphodiester alpha-N-acetylglucosaminidase; alpha-N-acetyl-D-glucosamine-1-phosphodiester N-acetylglucosaminidase; alpha-N-acetylglucosaminyl phosphodiesterase; not balanced as written (MI:C:-28/H:-46/N:-5/O:-17/R:1)
H2O + LYSOSOMAL-ENZYME-N-ETCETERA-MANNOSE <=> H+ + N-Acetyl-beta-D-glucosamine + Glycoprotein phospho-D-mannose
  unnamed reaction, rxn43192; EC 3.1.4.45; MetaCyc 3.1.4.45-RXN; not balanced as written (MI:C:-62/H:-102/N:-4/O:-46/R:-1|CI:-1)
H2O + Glycerophosphodiester <=> Alcohol + H+ + Glycerol-3-phosphate
  Glycerophosphodiester glycerophosphohydrolase, rxn00622; EC 3.1.4.46; KEGG R00857; Rhea 12969, 12970, 12971, 12972
H2O + Glycerophosphoserine => L-Serine + H+ + Glycerol-3-phosphate
  Glycerophosphodiester phosphodiesterase (Glycerophosphoserine), rxn08668; EC 3.1.4.46; MetaCyc RXN-14136; BiGG GPDDA3, GPDDA3pp; Rhea 29875, 29876, 29877, 29878
H2O + Glycerophosphoglycerol => H+ + Glycerol-3-phosphate + Glycerol
  Glycerophosphodiester phosphodiesterase, rxn08669; EC 3.1.4.46; MetaCyc RXN-14073; BiGG GPDDA4, GPDDA4pp; also called Glycerophosphodiester phosphodiesterase (Glycerophosphoglycerol); Glycerophosphoryl diester phosphodiesterase
H2O + Glycerophosphodiesters <=> H+ + Glycerol-3-phosphate + Alcohols
  glycerophosphodiester phosphodiesterase, rxn19868; EC 3.1.4.46; MetaCyc GLYCPDIESTER-RXN; also called IgD-binding protein D; gene hpd protein; glycerophosphodiester glycerophosphohydrolase; glycerophosphoryl diester phosphodiesterase
H2O + Glycerophosphodiesters <=> H+ + Glycerol-3-phosphate + Alcohols
  GLYCPDIESTER-RXN.e, rxn38129; EC 3.1.4.46; MetaCyc GLYCPDIESTER-RXN; also called IgD-binding protein D; gene hpd protein; glycerophosphodiester glycerophosphohydrolase; glycerophosphodiester phosphodiesterase; obsolete duplicate of rxn19868
H2O + Glycerophosphoserine => L-Serine + H+ + Glycerol-3-phosphate
  Glycerophosphodiester phosphodiesterase (Glycerophosphoserine), rxn39049; EC 3.1.4.46; MetaCyc RXN-14136; BiGG GPDDA3, GPDDA3pp; Rhea 29875, 29876, 29877, 29878; obsolete duplicate of rxn08668
H2O + Glycerophosphoglycerol => H+ + Glycerol-3-phosphate + Glycerol
  Glycerophosphodiester phosphodiesterase (Glycerophosphoglycerol), rxn39050; EC 3.1.4.46; MetaCyc RXN-14073; BiGG GPDDA4, GPDDA4pp; also called Glycerophosphodiester phosphodiesterase; Glycerophosphoryl diester phosphodiesterase; obsolete duplicate of rxn08669
H2O + Dolichyl beta-D-glucosyl phosphate <=> D-Glucose + H+ + Dolichyl phosphate
  Dolichyl-beta-D-glucosyl-phosphate dolichylphosphohydrolase, rxn05915; EC 3.1.4.48; KEGG R01006; Rhea 13857, 13858, 13859, 13860
H2O + Dolichyl beta-D-glucosyl phosphate <=> H+ + beta-D-Glucose + Dolichyl phosphate
  Dolichyl-beta-D-glucosyl-phosphate dolichylphosphohydrolase, rxn15104; EC 3.1.4.48; KEGG R01006
H2O + Dolichyl beta-D-glucosyl phosphate <=> H+ + Dolichyl phosphate + alpha-D-Glucose
  Dolichyl-beta-D-glucosyl-phosphate dolichylphosphohydrolase, rxn15105; EC 3.1.4.48; KEGG R01006
H2O + CPD-166 <=> H+ + beta-D-Glucose + DOLICHOLP
  dolichol phosphoglucose phosphodiesterase, rxn17877; EC 3.1.4.48; MetaCyc 3.1.4.48-RXN; also called Dol-P-Glc phosphodiesterase; dolichyl-beta-D-glucosyl-phosphate dolichylphosphohydrolase; dolichylphosphate-glucose phosphodiesterase
H2O + Dolichyl beta-D-glucosyl phosphate <=> D-Glucose + H+ + Dolichyl phosphate
  Dolichyl-beta-D-glucosyl-phosphate dolichylphosphohydrolase, rxn33632; EC 3.1.4.48; KEGG R01006; Rhea 13857, 13858, 13859, 13860; obsolete duplicate of rxn05915
H2O + CPD-166 <=> D-Glucose + H+ + DOLICHOLP
  unnamed reaction, rxn43541; EC 3.1.4.48; MetaCyc 3.1.4.48-RXN
H2O + Dolichyl beta-D-mannosyl phosphate <=> D-Mannose + Dolichyl phosphate
  Dolichyl-beta-D-mannosyl-phosphate dolichylphosphohydrolase, rxn05972; EC 3.1.4.49; Rhea 12989, 12990, 12991, 12992; not balanced as written (MI:C:10/H:15|CI:-1)
H2O + Dolichyl phosphate D-mannose <=> H+ + D-Mannose + Dolichyl phosphate
  Dolichyl-beta-D-mannosyl-phosphate dolichylphosphohydrolase, rxn11553; EC 3.1.4.49; KEGG R01328
H2O + Dolichyl phosphate D-mannose <=> H+ + Dolichyl phosphate + alpha-D-Mannose
  Dolichyl-beta-D-mannosyl-phosphate dolichylphosphohydrolase, rxn15177; EC 3.1.4.49; KEGG R01328
H2O + Dolichyl phosphate D-mannose <=> H+ + beta-D-Mannose + Dolichyl phosphate
  Dolichyl-beta-D-mannosyl-phosphate dolichylphosphohydrolase, rxn15178; EC 3.1.4.49; KEGG R01328
H2O + CPD-171 <=> H+ + DOLICHOLP + MANNOSE
  mannosylphosphodolichol phosphodiesterase, rxn17878; EC 3.1.4.49; MetaCyc 3.1.4.49-RXN; also called dolichyl-beta-D-mannosyl-phosphate dolichylphosphohydrolase; dolichylphosphate-mannose phosphodiesterase
H2O + CPD-171 <=> D-Mannose + Dolichyl phosphate
  Dolichyl-beta-D-mannosyl-phosphate dolichylphosphohydrolase, rxn33289; EC 3.1.4.49; not balanced as written (MI:C:-55/H:-89|CI:-1)
H2O + CPD-171 <=> D-Mannose + Dolichyl phosphate
  Dolichyl-beta-D-mannosyl-phosphate dolichylphosphohydrolase, rxn33312; EC 3.1.4.49; not balanced as written (MI:C:-55/H:-89|CI:-1); obsolete duplicate of rxn33289, rxn33317
H2O + CPD-171 <=> D-Mannose + Dolichyl phosphate
  Dolichyl-beta-D-mannosyl-phosphate dolichylphosphohydrolase, rxn33317; EC 3.1.4.49; not balanced as written (MI:C:-55/H:-89|CI:-1); obsolete duplicate of rxn33289, rxn33312
H2O + Glycoprotein phosphatidylinositol <=> Glycoprotein inositol + 1,2-diacyl-sn-glycerol 3-phosphate
  Glycoprotein-phosphatidylinositol phosphatidohydrolase, rxn06604; EC 3.1.4.50; KEGG R04149; not balanced as written (CPDFORMERROR)
H2O <=> 1,2-diacyl-sn-glycerol 3-phosphate
  glycoprotein-phosphatidylinositol phosphatidohydrolase, rxn07123; EC 3.1.4.50; not balanced as written (MI:C:5/H:3/O:7/P:1/R:2|CI:-2)
H2O + D-Glucosaminylphosphatidylinositol <=> 2 H+ + 6-(alpha-D-Glucosaminyl)-1D-myo-inositol + 1,2-diacyl-sn-glycerol 3-phosphate
  glycoprotein-phosphatidylinositol phosphatidohydrolase, rxn07269; EC 3.1.4.50; KEGG R07398
H2O + D-Glucosaminylphosphatidylinositol <=> 2 H+ + 1-O-(2-Amino-2-deoxy-alpha-D-glucopyranosyl)-1D-myo-inositol + L-PHOSPHATIDATE
  glycoprotein phospholipase D, rxn19866; EC 3.1.4.50; MetaCyc GLYCOPROTEIN-PHOSPHOLIPASE-D-RXN; also called GPI-PLD; glycoprotein-phosphatidylinositol phosphatidohydrolase; glycosylphosphatidylinositol phospholipase D; phosphatidylinositol phospholipase D
H2O + Glycoprotein 6-(D-glucose-1-phospho)-D-mannose <=> H+ + Glucose-1-phosphate + Glycoprotein D-mannose
  6-(D-Glucose-1-phospho)-D-mannosylglycoprotein glucose-1-phosphohydrolase, rxn02919; EC 3.1.4.51; KEGG R04180; MetaCyc 3.1.4.51-RXN; Rhea 18045, 18046, 18047, 18048; also called 6-(D-Glucose-1-phospho)-D-mannosylglycoprotein; alpha-glucose-1-phosphate phosphodiesterase; glucose-1-phospho-D-mannosylglycoprotein phosphodiesterase; glucose-1-phosphohydrolase; not balanced as written (MI:C:28/H:46/N:5/O:17/R:-1)
H2O + Glycoprotein 6-(D-glucose-1-phospho)-D-mannose <=> H+ + Glucose-1-phosphate + b-D-mannosyl-R
  unnamed reaction, rxn47135; EC 3.1.4.51; MetaCyc 3.1.4.51-RXN; not balanced as written (MI:C:3/H:4/N:1/O:1/R:2|CI:1)
H2O + cdiGMP <=> H+ + 5'-Phosphoguanylyl(3'->5')guanosine
  cyclic bis(3->5')diguanylate 3-guanylylhydrolase, rxn14146; EC 3.1.4.52; KEGG R08991; MetaCyc RXN0-4181; Rhea 24902, 24903, 24904, 24905; also called PDEA1; VieA; c-di-GMP phosphodiesterase; c-di-GMP-specific phosphodiesterase
H2O + cdiGMP <=> H+ + 5'-Phosphoguanylyl(3'->5')guanosine
  phosphodiesterase (misleading), rxn26073; EC 3.1.4.52; KEGG R08991; MetaCyc RXN0-4181; Rhea 24902, 24903, 24904, 24905; also called PDEA1; VieA; c-di-GMP phosphodiesterase; c-di-GMP-specific phosphodiesterase; obsolete duplicate of rxn14146
H2O + N-Acylphosphatidylethanolamines <=> DIACYLGLYCEROL-PYROPHOSPHATE + N-Acylethanolamines
  N-acetylphosphatidylethanolamine-hydrolysing phospholipase D, rxn22399; EC 3.1.4.54; MetaCyc RXN-12116; also called N-acetylphosphatidylethanolamine phosphatidohydrolase; N-acyl phosphatidylethanolamine phospholipase D; NAPE-PLD; NAPE-hydrolyzing phospholipase D; not balanced as written (MI:O:3/P:1|CI:-1)
H2O + N-Acylphosphatidylethanolamines <=> H+ + L-PHOSPHATIDATE + N-Acylethanolamines
  unnamed reaction, rxn41277; EC 3.1.4.54; MetaCyc RXN-12116
H2O + 5-phospho-alpha-D-ribosyl 1,2-cyclic phosphate => H+ + Ribose 1,5-bisphosphate
  RXN0-6710.c, rxn26447; EC 3.1.4.55; KEGG R10205; MetaCyc RXN0-6710; Rhea 34795, 34796, 34797, 34798; also called 5-phospho-alpha-D-ribose 1,2-cyclic phosphate 2-phosphohydrolase (alpha-D-ribose 1,5-bisphosphate-forming); phosphoribosyl 1,2-cyclic phosphodiesterase
H2O + 7,8-dihydroneopterin 2',3'-cyclic phosphate => H+ + Dihydroneopterin phosphate
  7,8-dihydro-D-neopterin 2',3'-cyclic phosphate phosphodiesterase, rxn22815; EC 3.1.4.56; KEGG R10344; MetaCyc RXN-12356; Rhea 35799, 35800, 35801, 35802; also called 7,8-dihydroneopterin 2',3'-cyclic phosphate 3'-phosphodiesterase
H2O + 5-phospho-alpha-D-ribosyl 1,2-cyclic phosphate => H+ + D-ribofuranose 2,5-bisphosphate
  unnamed reaction, rxn41058; EC 3.1.4.57; MetaCyc RXN-14995; Rhea 41612, 41613, 41614, 41615
H2O + Cyclic-Phosphate-Terminated-RNAs <=> H+ + 2-Prime-Phosphate-Terminated-RNAs
  unnamed reaction, rxn43417; EC 3.1.4.58; MetaCyc RXN-15952